Biosynthesis of amicoumacins D, amicoumacins E, lipoamides D, lipoamides E and 1 more in Bacillus  subtilis  fmb60 (part 1 of 10)

Organism: Bacillus  subtilis  fmb60 (NCBI taxon 1423)
Biosynthetic class: NRPS, Type I; PKS, Type I
Locus: LYMC01000002.1. Evidence linking the locus to the compound: Heterologous expression [doi:10.3390/molecules26071892, PMID 33810551]
Annotation: completeness complete, quality high, entry pending.

The predicted BGCs had seq. similarity with the BGC of B. subtilis subsp. inaquosorum KCTC 13,429 (91%) and the biosynthetic genes of xenocoumcin (28%). GenBank = OEI73253.1 - OEI73267.1

Compounds
- amicoumacins D: C21H28N2O7, 420.1900 Da; SMILES O=C1OC(C(CC(C)C)NC(C(C(C(CC2)NC2=O)O)O)=O)CC3=C1C(O)=CC=C3; structure evidence: NMR [doi:10.3390/molecules26071892]
- amicoumacins E: C26H34N2O9, 518.2300 Da; SMILES O=C1OC(C(CC(C)C)NC(C(C(C2NC(C)C(OC(C)=O)(C)C23)OC3=O)O)=O)CC4=C1C(O)=CC=C4; structure evidence: NMR [doi:10.3390/molecules26071892]
- lipoamides D: C17H32N2O4, 328.2400 Da; SMILES OC(C(CC(N)=O)NC(CCCCCCCCC(C)CC)=O)=O; structure evidence: NMR [doi:10.3390/molecules26071892]
- lipoamides E: C16H30N2O4, 314.2200 Da; SMILES OC(C(CC(N)=O)NC(CCCCCCCC(C)CC)=O)=O; structure evidence: NMR [doi:10.3390/molecules26071892]
- lipoamides F: C18H34N2O4, 342.2500 Da; SMILES OC(C(CC(N)=O)NC(CCCCCCCCCC(C)CC)=O)=O; structure evidence: NMR [doi:10.3390/molecules26071892]

Genes, in cluster order
- BG616_00065 (OEI76562.1): hypothetical protein
- BG616_00070 (OEI72715.1): CtsR family transcriptional regulator
- BG616_00075 (OEI72716.1): hypothetical protein
- BG616_00080 (OEI72717.1): protein arginine kinase
- BG616_00085 (OEI72718.1): ATP-dependent Clp protease ATP-binding subunit ClpC. predicted role: other
- BG616_00090 (OEI72719.1): DNA repair protein RadA
- BG616_00095 (OEI72720.1): DNA integrity scanning protein DisA
- BG616_00100: hypothetical protein
- BG616_00105 (OEI72721.1): 2-C-methyl-D-erythritol 4-phosphate cytidylyltransferase. predicted role: biosynthetic, additional; domains NTP_transf_3
- BG616_00110 (OEI72722.1): 2-C-methyl-D-erythritol 2,4-cyclodiphosphate synthase
- BG616_00115 (OEI72723.1): glutamate--tRNA ligase
- BG616_00120 (OEI72724.1): hypothetical protein
- BG616_00125 (OEI72725.1): serine O-acetyltransferase
- BG616_00130 (OEI72726.1): cysteine--tRNA ligase
- BG616_00135 (OEI72727.1): ribonuclease III
- BG616_00140 (OEI72728.1): 23S rRNA (guanosine(2251)-2'-O)-methyltransferase RlmB
- BG616_00145 (OEI72729.1): hypothetical protein
- BG616_00150 (OEI72730.1): RNA polymerase factor sigma-70
- BG616_00155 (OEI72731.1): 50S ribosomal protein L33
- BG616_00160 (OEI72732.1): preprotein translocase subunit SecE
- BG616_00165 (OEI72733.1): transcription termination/antitermination protein NusG
- BG616_00170 (OEI72734.1): 50S ribosomal protein L11
- BG616_00175 (OEI72735.1): 50S ribosomal protein L1
- BG616_00180 (OEI72736.1): 50S ribosomal protein L10
- BG616_00185 (OEI72737.1): 50S ribosomal protein L7/L12
- BG616_00190 (OEI72738.1): 16S rRNA methyltransferase
- BG616_00195 (OEI72739.1): DNA-directed RNA polymerase subunit beta
- BG616_00200 (OEI72740.1): DNA-directed RNA polymerase subunit beta'
- BG616_00205 (OEI72741.1): 50S ribosomal protein L7
- BG616_00210 (OEI72742.1): 30S ribosomal protein S12
- BG616_00215 (OEI72743.1): 30S ribosomal protein S7
- BG616_00220 (OEI72744.1): translation elongation factor G. predicted role: biosynthetic, additional
- BG616_00225 (OEI72745.1): translation elongation factor Tu. predicted role: biosynthetic, additional
- BG616_00230 (OEI72746.1): aminopeptidase. predicted role: biosynthetic, additional; domains PF00561, Abhydrolase_6, Peptidase_S9
- BG616_00235 (OEI72747.1): 30S ribosomal protein S10
- BG616_00240 (OEI72748.1): 50S ribosomal protein L3
- BG616_00245 (OEI72749.1): 50S ribosomal protein L4
- BG616_00250 (OEI72750.1): 50S ribosomal protein L23
- BG616_00255 (OEI72751.1): 50S ribosomal protein L2
- BG616_00260 (OEI72752.1): 30S ribosomal protein S19
- BG616_00265 (OEI72753.1): 50S ribosomal protein L22
- BG616_00270 (OEI72754.1): 30S ribosomal protein S3
- BG616_00275 (OEI72755.1): 50S ribosomal protein L16
- BG616_00280 (OEI72756.1): 50S ribosomal protein L29
- BG616_00285 (OEI72757.1): 30S ribosomal protein S17
- BG616_00290 (OEI72758.1): 50S ribosomal protein L14
- BG616_00295 (OEI72759.1): 50S ribosomal protein L24
- BG616_00300 (OEI72760.1): 50S ribosomal protein L5
- rpsN (BG616_00305, OEI72761.1): 30S ribosomal protein S14
- BG616_00310 (OEI72762.1): 30S ribosomal protein S8
- BG616_00315 (OEI72763.1): 50S ribosomal protein L6
- BG616_00320 (OEI72764.1): 50S ribosomal protein L18
- BG616_00325 (OEI76563.1): 30S ribosomal protein S5
- BG616_00330 (OEI72765.1): 50S ribosomal protein L30
- BG616_00335 (OEI72766.1): 50S ribosomal protein L15
- BG616_00340 (OEI72767.1): preprotein translocase subunit SecY
- BG616_00345 (OEI72768.1): adenylate kinase
- BG616_00350 (OEI72769.1): type I methionyl aminopeptidase. predicted role: biosynthetic, additional
- BG616_00355 (OEI72770.1): ribosome-binding protein ybzG
- BG616_00360 (OEI72771.1): translation initiation factor IF-1
- BG616_00365 (OEI72772.1): 50S ribosomal protein L36
- BG616_00370 (OEI72773.1): 30S ribosomal protein S13
- BG616_00375 (OEI72774.1): 30S ribosomal protein S11
- BG616_00380 (OEI72775.1): DNA-directed RNA polymerase subunit alpha
- BG616_00385 (OEI72776.1): 50S ribosomal protein L17
- BG616_00390 (OEI72777.1): energy-coupling factor transporter ATPase. predicted role: transport
- BG616_00395 (OEI72778.1): energy-coupling factor ABC transporter ATP-binding protein. predicted role: transport
- BG616_00400 (OEI72779.1): cobalt ABC transporter permease
- BG616_00405 (OEI72780.1): tRNA pseudouridine(38-40) synthase TruA
- BG616_00410 (OEI72781.1): 50S ribosomal protein L13
- BG616_00415 (OEI72782.1): 30S ribosomal protein S9
- BG616_00420 (OEI72783.1): SAM-dependent methyltransferase
- BG616_00425 (OEI72784.1): hypothetical protein
- BG616_00430 (OEI72785.1): N-acetylmuramoyl-L-alanine amidase CwlD
- BG616_00435 (OEI72786.1): chromosome partitioning protein ParA. predicted role: other
- BG616_00440 (OEI72787.1): spore gernimation protein GerD
- BG616_00445 (OEI72788.1): KinB-signaling pathway activation protein
- BG616_00450 (OEI72789.1): polysaccharide deacetylase family sporulation protein PdaB. predicted role: biosynthetic, additional
- BG616_00530 (OEI72790.1): MFS transporter. predicted role: transport
- BG616_00535 (OEI72791.1): 4-aminobutyrate aminotransferase. predicted role: biosynthetic, additional; domain order Aminotran_3
- BG616_00540 (OEI72792.1): hypothetical protein. predicted role: biosynthetic, additional
- BG616_00545 (OEI72793.1): alcohol dehydrogenase. predicted role: biosynthetic, additional; domain order PKS_ER
- BG616_00550 (OEI72794.1): sodium-independent anion transporter
- BG616_00555 (OEI72795.1): hypothetical protein
- BG616_00560 (OEI72796.1): hypothetical protein. predicted role: biosynthetic, additional
- BG616_00565 (OEI72797.1): iron ABC transporter permease. predicted role: transport
- BG616_00570 (OEI72798.1): ferrichrome ABC transporter permease. predicted role: transport
- BG616_00575 (OEI72799.1): iron-uptake system-binding protein. predicted role: transport
- BG616_00580 (OEI72800.1): AraC family transcriptional regulator. predicted role: transport
- BG616_00585 (OEI72801.1): hypothetical protein
- BG616_00590 (OEI72802.1): hypothetical protein
- BG616_00595 (OEI72803.1): penicillin binding protein PBP4B. predicted role: biosynthetic, additional
- BG616_00600 (OEI72804.1): PTS sugar transporter subunit IIC
- BG616_00605 (OEI72805.1): RpiR family transcriptional regulator
- BG616_00610 (OEI72806.1): N-acetylmuramic acid 6-phosphate etherase
- BG616_00615 (OEI72807.1): GNAT family N-acetyltransferase
- BG616_00620 (OEI72808.1): hypothetical protein
- BG616_00650 (OEI72809.1): RNA polymerase sigma factor SigW. predicted role: regulatory
- BG616_00655 (OEI72810.1): anti-sigma factor
- BG616_00660 (OEI72811.1): TIGR00159 family protein
- BG616_00665 (OEI72812.1): YbbR-like domain-containing protein YbbR
- BG616_00670 (OEI72813.1): phosphoglucosamine mutase
- BG616_00675 (OEI72814.1): glutamine--fructose-6-phosphate aminotransferase. predicted role: biosynthetic, additional; domains GATase_7
- BG616_00680 (OEI72815.1): DNA-3-methyladenine glycosylase
- BG616_00685 (OEI72816.1): AraC family transcriptional regulator. predicted role: regulatory
- BG616_00690 (OEI72817.1): cysteine methyltransferase
- BG616_00695 (OEI72818.1): NADH dehydrogenase
- BG616_00700 (OEI72819.1): hypothetical protein
- BG616_00705 (OEI72820.1): carbonic anhydrase
- BG616_00710 (OEI72821.1): hypothetical protein
- BG616_00715 (OEI72822.1): hypothetical protein
- BG616_00720 (OEI76564.1): transcriptional regulator. predicted role: regulatory
- BG616_00725 (OEI72823.1): MFS transporter. predicted role: transport
- BG616_00730 (OEI72824.1): hypothetical protein
- BG616_00735 (OEI72825.1): thioredoxin
- BG616_00740 (OEI72826.1): hypothetical protein. predicted role: biosynthetic, additional; domains PF00561
- BG616_00745 (OEI72827.1): two-component system response regulator. predicted role: regulatory
- BG616_00750 (OEI72828.1): two-component sensor histidine kinase. predicted role: regulatory
- BG616_00755 (OEI76565.1): hypothetical protein
- BG616_00760 (OEI72829.1): serine/threonine protein kinase. predicted role: regulatory; domains Pkinase
- BG616_00765 (OEI72830.1): hypothetical protein
- BG616_00770 (OEI72831.1): DUF4885 domain-containing protein
- BG616_00775 (OEI72832.1): amino acid permease. predicted role: biosynthetic, additional
- BG616_00780 (OEI72833.1): sporulation protein
- BG616_00785 (OEI72834.1): hypothetical protein
- BG616_00790 (OEI72835.1): class D beta-lactamase. predicted role: resistance
- BG616_00795 (OEI72836.1): cytochrome. predicted role: biosynthetic, additional; domains p450
- BG616_00800 (OEI72837.1): hypothetical protein
- BG616_00805 (OEI76566.1): amino acid:proton symporter. predicted role: biosynthetic, additional
- BG616_00810 (OEI76567.1): sodium-dependent phosphate transporter
- BG616_00815 (OEI72838.1): glycerophosphodiester phosphodiesterase
- BG616_00820 (OEI76568.1): glycerol-3-phosphate transporter. predicted role: transport
- BG616_00825 (OEI72839.1): hypothetical protein
- BG616_00830 (OEI72840.1): MarR family transcriptional regulator. predicted role: regulatory
- BG616_00835 (OEI76569.1): MFS transporter. predicted role: transport
- BG616_00840 (OEI72841.1): hypothetical protein
- BG616_00845 (OEI72842.1): multidrug transporter. predicted role: transport
- BG616_00850 (OEI72843.1): AraC family transcriptional regulator. predicted role: regulatory
- BG616_00855 (OEI72844.1): phosphoribosylglycinamide formyltransferase 2. predicted role: biosynthetic, additional; domains ATP-grasp, RimK, Dala_Dala_lig_C, ATP-grasp_3
- BG616_00860 (OEI72845.1): peptidase
- BG616_00865 (OEI72846.1): hypothetical protein
- BG616_00870 (OEI72847.1): carboxylesterase. predicted role: biosynthetic, additional; domains PF00561, Abhydrolase_6
- BG616_00875 (OEI72848.1): CDP-diacylglycerol--serine O-phosphatidyltransferase
- BG616_00880 (OEI72849.1): hypothetical protein. predicted role: other
- BG616_00885 (OEI72850.1): phosphatidylserine decarboxylase
- BG616_00890 (OEI72851.1): hypothetical protein
- BG616_00895 (OEI72852.1): hydrolase
- BG616_00900: transcriptional regulator
- BG616_00905 (OEI72853.1): hypothetical protein
- BG616_00910 (OEI72854.1): glutamate:protein symporter. predicted role: transport
- BG616_00915 (OEI72855.1): PTS glucose transporter subunit IICBA. predicted role: biosynthetic, additional
- BG616_00920 (OEI72856.1): glucosamine-6-phosphate deaminase
- BG616_00925 (OEI72857.1): GntR family transcriptional regulator. predicted role: regulatory
- BG616_00930 (OEI72858.1): hypothetical protein
- BG616_00935 (OEI72859.1): branched chain amino acid aminotransferase. domain order Aminotran_4
- BG616_00940 (OEI72860.1): amino acid permease. predicted role: biosynthetic, additional
- BG616_00945 (OEI72861.1): homocysteine S-methyltransferase
- BG616_00950: homocysteine methyltransferase
- BG616_00955 (OEI72862.1): sodium:alanine symporter. predicted role: biosynthetic, additional
- BG616_00960 (OEI72863.1): glutaminase A
- BG616_00965 (OEI76570.1): histidine kinase
- BG616_00970 (OEI72864.1): transcriptional regulator. predicted role: regulatory
- BG616_00975 (OEI72865.1): 5-dehydro-4-deoxyglucarate dehydratase
- BG616_00980 (OEI72866.1): aldehyde dehydrogenase. predicted role: biosynthetic, additional; domains Aldedh
- BG616_00985 (OEI72867.1): glucarate transporter. predicted role: transport
- BG616_00990 (OEI72868.1): glucarate dehydratase. predicted role: biosynthetic, additional
- BG616_00995 (OEI72869.1): GntR family transcriptional regulator. predicted role: regulatory
- BG616_01000 (OEI72870.1): galactarate dehydratase
- BG616_01005 (OEI76571.1): hypothetical protein. predicted role: biosynthetic, additional; domains APH
- BG616_01010 (OEI72871.1): tryptophan RNA-binding attenuation protein
- BG616_01015 (OEI72872.1): hypothetical protein. predicted role: transport
- BG616_01020 (OEI72873.1): DNA-binding response regulator. predicted role: regulatory
- BG616_01025 (OEI72874.1): two-component sensor histidine kinase. predicted role: regulatory
- BG616_01030 (OEI72875.1): bacitracin ABC transporter ATP-binding protein. predicted role: transport
- BG616_01035 (OEI72876.1): hypothetical protein
- BG616_01040 (OEI72877.1): hypothetical protein
- BG616_01045 (OEI72878.1): cell wall hydrolase
- BG616_01050: hypothetical protein
- BG616_01055 (OEI72879.1): hypothetical protein
- BG616_01060 (OEI72880.1): alkaline phosphatase
- BG616_01065 (OEI72881.1): preprotein translocase subunit TatA
- BG616_01070 (OEI72882.1): twin arginine-targeting protein translocase TatC
- BG616_01075 (OEI72883.1): pyroglutamyl-peptidase I
- BG616_01080 (OEI72884.1): aminotransferase. predicted role: biosynthetic, additional; domain order Aminotran_5
- BG616_01085 (OEI72885.1): lincomycin efflux MFS transporter Lmr(B). predicted role: transport
- BG616_01090 (OEI72886.1): TetR family transcriptional regulator. predicted role: regulatory
- BG616_01095 (OEI72887.1): L-asparaginase
- BG616_01100 (OEI72888.1): esterase. predicted role: biosynthetic, additional; domains PF00561
- BG616_01105 (OEI72889.1): hypothetical protein
- BG616_01110 (OEI72890.1): hypothetical protein
- BG616_01115 (OEI72891.1): histidine kinase
- BG616_01120 (OEI72892.1): DNA-binding response regulator. predicted role: regulatory
- BG616_01125 (OEI72893.1): ABC transporter ATP-binding protein. predicted role: transport
- BG616_01130 (OEI72894.1): protein natB
- BG616_01135 (OEI72895.1): oxidoreductase. predicted role: biosynthetic, additional
- BG616_01140 (OEI72896.1): DUF5105 domain-containing protein
- BG616_01145 (OEI72897.1): DUF4901 domain-containing protein
- BG616_01150 (OEI72898.1): DUF4901 domain-containing protein
- BG616_01155 (OEI72899.1): peptidase M15
- BG616_01160 (OEI72900.1): aspartate phosphatase
- BG616_01165 (OEI72901.1): sugar dehydrogenase. predicted role: biosynthetic, additional; domain order PKS_KR
- BG616_01170 (OEI72902.1): glucohydrolase. predicted role: biosynthetic, additional; domains Alpha-amylase
- BG616_01175 (OEI72903.1): zinc ABC transporter substrate-binding protein. predicted role: transport
- BG616_01180 (OEI72904.1): zinc ABC transporter ATP-binding protein. predicted role: transport
- BG616_01185 (OEI72905.1): zinc ABC transporter permease. predicted role: other
- BG616_01190 (OEI72906.1): hypothetical protein. predicted role: other
- BG616_01195 (OEI72907.1): stress protein. predicted role: other
- BG616_01200 (OEI72908.1): chemical-damaging agent resistance protein C. predicted role: other
- BG616_01205 (OEI72909.1): chemical-damaging agent resistance protein C. predicted role: other
- BG616_01210 (OEI72910.1): hypothetical protein
- BG616_01215 (OEI72911.1): hypothetical protein
- BG616_01220 (OEI72912.1): hypothetical protein
- BG616_01225 (OEI72913.1): MFS transporter. predicted role: transport
- BG616_01230 (OEI72914.1): MFS transporter. predicted role: transport
- BG616_01235 (OEI76572.1): transcriptional regulator
- BG616_01240 (OEI72915.1): glycine betaine/L-proline ABC transporter ATP-binding protein. predicted role: transport
- BG616_01245 (OEI72916.1): glycine/betaine ABC transporter. predicted role: transport
- BG616_01250 (OEI72917.1): glycine/betaine ABC transporter
- BG616_01255 (OEI72918.1): amidohydrolase. predicted role: biosynthetic, additional
- BG616_01260 (OEI72919.1): hypothetical protein
- BG616_01265 (OEI72920.1): hypothetical protein
- BG616_01270 (OEI72921.1): hypothetical protein
- BG616_01275 (OEI72922.1): alpha-amylase. predicted role: biosynthetic, additional; domains Alpha-amylase
- BG616_01280 (OEI72923.1): L-lactate dehydrogenase
- BG616_01285 (OEI72924.1): L-lactate permease
- BG616_01290 (OEI72925.1): MFS transporter. predicted role: transport
- BG616_01295 (OEI72926.1): MarR family transcriptional regulator. predicted role: regulatory
- BG616_01300 (OEI72927.1): amino acid transporter. predicted role: transport
- BG616_01305 (OEI72928.1): hypothetical protein
- BG616_01310 (OEI72929.1): transporter. predicted role: biosynthetic, additional
- BG616_01315 (OEI72930.1): hypothetical protein
- BG616_01320 (OEI72931.1): NAD(+) synthase
- BG616_01325 (OEI72932.1): tunicamycin resistance protein
- BG616_01330 (OEI72933.1): shikimate kinase
- BG616_01335 (OEI72934.1): methyltransferase. predicted role: biosynthetic, additional; domain order oMT
- BG616_01340 (OEI72935.1): LysR family transcriptional regulator. predicted role: regulatory
- BG616_01345 (OEI72936.1): cephalosporin deacetylase. predicted role: biosynthetic, additional; domains Peptidase_S9
- BG616_01350 (OEI76573.1): hypothetical protein
- BG616_01355 (OEI72937.1): proline dehydrogenase
- BG616_01360 (OEI72938.1): L-glutamate gamma-semialdehyde dehydrogenase. predicted role: biosynthetic, additional; domains Aldedh
- BG616_01365 (OEI72939.1): sodium/proline symporter
- BG616_01370 (OEI72940.1): hypothetical protein
- BG616_01375 (OEI72941.1): TIGR03943 family protein
- BG616_01380 (OEI72942.1): hypothetical protein
- BG616_01385 (OEI72943.1): hydrolase. predicted role: biosynthetic, additional; domains PF00561, Abhydrolase_6
- BG616_01390 (OEI72944.1): thioredoxin reductase. predicted role: biosynthetic, additional; domains Pyr_redox_2
- BG616_01395 (OEI72945.1): uroporphyrinogen-III C-methyltransferase. predicted role: biosynthetic, additional; domains TP_methylase
- BG616_01400 (OEI72946.1): nitrite reductase
- BG616_01405 (OEI72947.1): nitrite reductase large subunit. predicted role: biosynthetic, additional; domains Pyr_redox_2, Fer2_BFD
- BG616_01410 (OEI72948.1): nitrite reductase. predicted role: biosynthetic, additional
- BG616_01415 (OEI72949.1): nitrite reductase large subunit. predicted role: biosynthetic, additional; domains Pyr_redox_2, Fer2_BFD
- BG616_01420: MFS transporter. predicted role: transport
- BG616_01425 (OEI72950.1): GTP cyclohydrolase
- BG616_01430: L,D-transpeptidase
- BG616_01435 (OEI72951.1): hypothetical protein
- BG616_01440 (OEI72952.1): cobalamin biosynthesis protein CobW. predicted role: biosynthetic, additional
- BG616_01445 (OEI72953.1): cysteine ABC transporter permease. predicted role: transport
- BG616_01450 (OEI76574.1): amino acid ABC transporter substrate-binding protein. predicted role: biosynthetic, additional
- BG616_01455: hypothetical protein
- BG616_01460 (OEI76575.1): hypothetical protein
- BG616_01465 (OEI72954.1): aryl-phospho-beta-D-glucosidase
- BG616_01470 (OEI72955.1): peptidase S24
- BG616_01475 (OEI72956.1): sporulation protein
- BG616_01480 (OEI72957.1): chemotaxis protein. predicted role: other
- BG616_01485 (OEI72958.1): 6-phospho 3-hexuloisomerase
- BG616_01490 (OEI72959.1): 3-hexulose-6-phosphate synthase
- BG616_01495 (OEI72960.1): HxlR family transcriptional regulator. predicted role: regulatory
- BG616_01500 (OEI72961.1): hypothetical protein
- BG616_01505 (OEI72962.1): non-ribosomal peptide synthetase. predicted role: biosynthetic; domain order Condensation_Starter - AMP-binding - PCP - Condensation_LCL - AMP-binding - PCP - Condensation_LCL - AMP-binding - PCP - Epimerization - TIGR01720
- BG616_01510 (OEI72963.1): non-ribosomal peptide synthetase. predicted role: biosynthetic; domain order NRPS-COM_Nterm - Condensation_DCL - AMP-binding - PCP - Condensation_LCL - AMP-binding - PCP - Condensation_LCL - AMP-binding - PCP - Epimerization - TIGR01720
- BG616_01515 (OEI72964.1): non-ribosomal peptide synthetase. predicted role: biosynthetic; domain order NRPS-COM_Nterm - Condensation_DCL - AMP-binding - PCP - Thioesterase
- BG616_01520 (OEI72965.1): thioesterase. predicted role: biosynthetic, additional; domain order Thioesterase
- BG616_01525 (OEI72966.1): MFS transporter. predicted role: transport
- BG616_01530 (OEI72967.1): hypothetical protein
- BG616_01535 (OEI72968.1): transporter. predicted role: transport
- BG616_01540 (OEI72969.1): GntR family transcriptional regulator. predicted role: biosynthetic, additional; domain order Aminotran_1_2
- BG616_01545 (OEI72970.1): 4'-phosphopantetheinyl transferase. predicted role: biosynthetic, additional; domain order ACPS
- BG616_01550 (OEI72971.1): hypothetical protein
- BG616_01555 (OEI72972.1): polar amino acid ABC transporter ATP-binding protein. predicted role: transport
- BG616_01560 (OEI72973.1): cysteine ABC transporter permease. predicted role: transport
- BG616_01565 (OEI72974.1): L-cystine-binding protein TcyA. predicted role: biosynthetic, additional
- BG616_01570 (OEI72975.1): LysR family transcriptional regulator. predicted role: regulatory
- BG616_01575 (OEI72976.1): phenolic acid decarboxylase. predicted role: biosynthetic, additional; domains Flavoprotein
- BG616_01580 (OEI72977.1): phenolic acid decarboxylase
- BG616_01585 (OEI72978.1): hypothetical protein
- BG616_01590 (OEI72979.1): hypothetical protein
- BG616_01595 (OEI72980.1): alpha/beta hydrolase. predicted role: biosynthetic, additional; domains PF00561, Abhydrolase_6
- BG616_01600 (OEI72981.1): peptide transporter. predicted role: transport
- BG616_01605 (OEI72982.1): hypothetical protein
- BG616_01610 (OEI72983.1): hypothetical protein
- BG616_01615 (OEI72984.1): spore gernimation protein KB
- BG616_01620 (OEI72985.1): spore gernimation protein KC
- BG616_01625 (OEI72986.1): spore gernimation protein KB
- BG616_01630 (OEI72987.1): ABC transporter. predicted role: transport
- BG616_01635 (OEI72988.1): macrolide ABC transporter permease
- BG616_01640 (OEI76576.1): DNA-binding response regulator. predicted role: regulatory
- BG616_01645 (OEI72989.1): two-component sensor histidine kinase. predicted role: regulatory
- BG616_01650 (OEI72990.1): aspartate phosphatase
- BG616_01655 (OEI72991.1): phosphatase
- BG616_01660 (OEI72992.1): sporulation protein YjcZ
- BG616_01665 (OEI72993.1): aspartate kinase
- BG616_01670 (OEI72994.1): iron ABC transporter permease. predicted role: transport
- BG616_01675 (OEI72995.1): iron ABC transporter permease. predicted role: transport
- BG616_01680 (OEI72996.1): iron ABC transporter ATP-binding protein. predicted role: transport
- BG616_01685 (OEI72997.1): ABC transporter. predicted role: transport
- BG616_01690 (OEI72998.1): multidrug MFS transporter. predicted role: transport
- BG616_01695 (OEI76577.1): TetR family transcriptional regulator. predicted role: regulatory
- BG616_01700 (OEI72999.1): NADPH-dependent oxidoreductase. predicted role: biosynthetic, additional; domains PF00881
- BG616_01705 (OEI73000.1): monooxygenase
- BG616_01710 (OEI73001.1): transcriptional regulator. predicted role: regulatory
- BG616_01715 (OEI73002.1): GntR family transcriptional regulator. predicted role: biosynthetic, additional; domain order Aminotran_1_2
- BG616_01720 (OEI73003.1): 4-aminobutyrate--2-oxoglutarate transaminase. predicted role: biosynthetic, additional; domain order Aminotran_3
- gabD (BG616_01725, OEI73004.1): succinate-semialdehyde dehydrogenase (NADP(+)). predicted role: biosynthetic, additional; domains Aldedh
- BG616_01730 (OEI73005.1): glucose transporter GlcU
- BG616_01735 (OEI73006.1): sugar dehydrogenase. predicted role: biosynthetic, additional; domain order PKS_KR
- BG616_01740 (OEI73007.1): hypothetical protein
- BG616_01745 (OEI73008.1): copper transporter
- BG616_01750 (OEI73009.1): hypothetical protein
- BG616_01755 (OEI73010.1): hypothetical protein
- BG616_01760: PTS mannitol transporter subunit IIBC
- BG616_01765 (OEI73011.1): PTS mannitol transporter subunit IIA
- BG616_01770 (OEI73012.1): mannitol-1-phosphate 5-dehydrogenase
- BG616_01775 (OEI76578.1): tartrate dehydrogenase
- BG616_01780 (OEI73013.1): signal peptidase I
- BG616_01785 (OEI73014.1): hypothetical protein
- BG616_01790 (OEI73015.1): beta-hydroxyacyl-ACP dehydratase. predicted role: biosynthetic, additional
- BG616_01795 (OEI73016.1): hypothetical protein
- BG616_01800 (OEI73017.1): phosphoglycolate phosphatase, TA0175-type. predicted role: biosynthetic, additional
- BG616_01805 (OEI73018.1): lactam utilization protein LamB
- BG616_01810 (OEI73019.1): hypothetical protein
- BG616_01815 (OEI73020.1): hypothetical protein
- BG616_01820 (OEI73021.1): kinase inhibitor
- BG616_01825 (OEI73022.1): KipI antagonist
- BG616_01830 (OEI73023.1): IclR family transcriptional regulator. predicted role: regulatory
- BG616_01835 (OEI73024.1): spore gernimation protein
- BG616_01840 (OEI73025.1): hypothetical protein
- BG616_01845 (OEI73026.1): antibiotic biosynthesis monooxygenase
- BG616_01850 (OEI73027.1): penicillin-binding protein
- BG616_01855 (OEI73028.1): oxidoreductase. predicted role: biosynthetic, additional
- BG616_01860 (OEI73029.1): PTS sugar transporter subunit IIA
- BG616_01865 (OEI73030.1): long-chain fatty acid--CoA ligase. predicted role: biosynthetic, additional; domain order AMP-binding
- BG616_01870 (OEI73031.1): SAM-dependent methyltransferase. predicted role: biosynthetic, additional; domain order oMT
- BG616_01875 (OEI73032.1): NAD(P)-dependent oxidoreductase. predicted role: biosynthetic, additional; domain order PKS_KR
- BG616_01880 (OEI73033.1): D-lyxose/D-mannose family sugar isomerase
- BG616_01885 (OEI73034.1): ribosomal protein acetyltransferase. predicted role: biosynthetic, additional
- BG616_01890 (OEI73035.1): general stress protein
- BG616_01895 (OEI73036.1): hypothetical protein
- BG616_01900 (OEI73037.1): hypothetical protein
- BG616_01905 (OEI73038.1): AsnC family transcriptional regulator. predicted role: regulatory
- BG616_01910 (OEI73039.1): DNA topoisomerase III
- BG616_01915 (OEI73040.1): lipoprotein YdaJ
- BG616_01920 (OEI73041.1): hypothetical protein
- BG616_01925 (OEI73042.1): hypothetical protein
- BG616_01930 (OEI73043.1): glycosyltransferase. predicted role: biosynthetic, additional; domains Glycos_transf_2
- BG616_01935 (OEI73044.1): hypothetical protein
- BG616_01940 (OEI73045.1): amino acid permease. predicted role: biosynthetic, additional
- BG616_01945 (OEI76579.1): DNA mismatch repair protein MutT
- BG616_01950 (OEI73046.1): thiamine pyrophosphate-binding protein. predicted role: biosynthetic, additional; domains TPP_enzyme_N, TPP_enzyme_C
- BG616_01955: hypothetical protein
- BG616_01960 (OEI73047.1): hypothetical protein
- BG616_01965 (OEI73048.1): divalent metal cation transporter
- BG616_01970 (OEI73049.1): hypothetical protein
- BG616_01975 (OEI73050.1): hypothetical protein
- BG616_01980 (OEI73051.1): hypothetical protein
- BG616_01985 (OEI73052.1): glucose starvation-inducible protein B
- BG616_01990 (OEI73053.1): hypothetical protein
- BG616_01995 (OEI73054.1): DUF4937 domain-containing protein. predicted role: biosynthetic, additional
- BG616_02000 (OEI73055.1): manganese catalase
- BG616_02005 (OEI73056.1): C4-dicarboxylate ABC transporter
- BG616_02010 (OEI73057.1): histidine kinase
- BG616_02015 (OEI73058.1): two-component system response regulator. predicted role: regulatory
- BG616_02020 (OEI73059.1): glutamate/aspartate:proton symporter GltP. predicted role: transport
- BG616_02025 (OEI73060.1): AI-2E family transporter
- BG616_02030 (OEI73061.1): sodium:dicarboxylate symporter. predicted role: transport
- BG616_02035 (OEI73062.1): ABC transporter ATP-binding protein. predicted role: transport
- BG616_02040 (OEI73063.1): hypothetical protein
- BG616_02045 (OEI73064.1): hypothetical protein
- BG616_02050 (OEI73065.1): acyl-CoA dehydrogenase. predicted role: biosynthetic, additional; domains Acyl-CoA_dh_N, Acyl-CoA_dh_M, Acyl-CoA_dh_1
- BG616_02055 (OEI73066.1): Fur-regulated basic protein B
- BG616_02060 (OEI73067.1): hypothetical protein
- BG616_02065 (OEI73068.1): transporter
- BG616_02070 (OEI73069.1): thiol reductase thioredoxin
- BG616_02075 (OEI73070.1): D-alanine--D-alanine ligase A. predicted role: biosynthetic, additional; domains Dala_Dala_lig_N, Dala_Dala_lig_C, ATP-grasp
- BG616_02080 (OEI76580.1): UDP-N-acetylmuramoyl-tripeptide--D-alanyl-D- alanine ligase
- BG616_02085 (OEI73071.1): DEAD/DEAH box helicase. predicted role: other
- BG616_02090 (OEI73072.1): hypothetical protein
- BG616_02095 (OEI73073.1): hypothetical protein
- BG616_02100 (OEI73074.1): rhomboid family intramembrane serine protease
- BG616_02105 (OEI73075.1): holo-ACP synthase. domain order ACPS
- BG616_02110 (OEI76581.1): DUF4367 domain-containing protein
- BG616_02115 (OEI73076.1): alanine racemase